Fatty acid biosynthesis in Campylobacter jejuni subsp. jejuni serotype O:23/36 (strain 81-176)

Class: Lipid metabolism

Member: Acyl carrier protein, gene acpP (CJJ81176_0468), UniProt A1VYF9
  Location: Cytoplasm
  Function: Carrier of the growing fatty acid chain in fatty acid biosynthesis.
  Evidence for the pathway: by sequence model
Member: Beta-ketoacyl-[acyl-carrier-protein] synthase III, gene fabH (CJJ81176_0350), UniProt A1VY47, EC 2.3.1.180
  malonyl-[ACP] + acetyl-CoA + H(+) = 3-oxobutanoyl-[ACP] + CO2 + CoA [RHEA:12080]
  Location: Cytoplasm
  Function: Catalyzes the condensation reaction of fatty acid synthesis by the addition to an acyl acceptor of two carbons from malonyl-ACP. Catalyzes the first condensation reaction which initiates fatty acid synthesis and may therefore play a role in governing the total rate of fatty acid production. Possesses both acetoacetyl-ACP synthase and acetyl transacylase activities. Its substrate specificity determines the biosynthesis of branched-chain and/or straight-chain of fatty acids.
  Evidence for the pathway: by sequence model
